yfdE, acetyl-CoA:oxalate CoA-transferase (Escherichia coli K-12)

Lipid-related gene in the LIPID MAPS Proteome Database (LMP007624). Gene ID 946432. UniProt P76518.

Synonyms: ECK2367; JW2368
Summary: EvgAS regulon. the frc-oxc-yfdVE operon is adjacent and convergent on evgAS. [More information is available at EcoGene: EG13284].
Biophysicochemical Properties: Kinetic parameters: KM=17 uM for acetyl-CoA (at pH 6.7 and 25 degrees Celsius) {ECO:0000269 PubMed:23935849}; KM=22 mM for oxalate (at pH 6.7 and 25 degrees Celsius) {ECO:0000269 PubMed:23935849}; Note=Kcat is 11 sec(-1) for the CoA-transferase activity with acetyl-CoA as substrate (at pH 6.7 and 25 degrees Celsius). Kcat is 15 sec(-1) for the CoA-transferase activity with oxalate as substrate (at pH 6.7 and 25 degrees Celsius).;
Catalytic Activity: Acetyl-CoA + oxalate = acetate + oxalyl-CoA. {ECO:0000269 PubMed:23935849}.
Function: Involved in the catabolism of oxalate and in the adapatation to low pH. ACOCT serves to prime the oxalate-induced acid tolerance response (ATR) cycle by producing substrate for oxalyl-CoA decarboxylase (OXC) and formyl-coenzyme A transferase (FCOCT). Catalyzes the reversible conversion of acetyl-CoA and oxalate to oxalyl-CoA and acetate. It can also use formyl-CoA and oxalate to produce oxalyl-CoA and formate with significantly reduced specific activity. {ECO:0000269 PubMed:23935849}.
Induction: By the acid response regulator EvgA. {ECO:0000269 PubMed:12694615, ECO:0000269 PubMed:23335415}.
Similarity: Belongs to the CaiB/BaiF CoA-transferase family. {ECO:0000305}.
Subunit: Homodimer. {ECO:0000269 PubMed:23935849}.
GO function: acetyl-CoA:oxalate CoA-transferase (IDA)
GO process: metabolic process (IDA)
Domains: CoA-transferase family III; CoA-transferase family III domain